Ldb1: innate immunity interactions
Curated in InnateDB. Organism: Mus musculus.

- Crebbp interacts with Ldb1 (physical association; Crebbp dna). chromatin immunoprecipitation assay, bone marrow, PMID 21186366
- Foxo3 interacts with Ldb1 (physical association; Foxo3 dna). chromatin immunoprecipitation assay, bone marrow, PMID 21186366
- Foxo3 interacts with Ldb1 (transcriptional regulation; Foxo3 dna). chromatin immunoprecipitation assay, bone marrow, PMID 21186366
- Gata2 interacts with Ldb1 (transcriptional regulation; Gata2 dna). chromatin immunoprecipitation assay, bone marrow, PMID 21186366
- Ikzf1 interacts with Ldb1 (physical association; Ikzf1 dna). chromatin immunoprecipitation assay, bone marrow, PMID 21186366
- Ldb1 interacts with Etv6 (physical association; Etv6 dna). chromatin immunoprecipitation assay, bone marrow, PMID 21186366
- Ldb1 interacts with Lmo2 (transcriptional regulation; Lmo2 dna). chromatin immunoprecipitation assay, bone marrow, PMID 21186366
- Ldb1 interacts with Lyl1 (transcriptional regulation; Lyl1 dna). chromatin immunoprecipitation assay, bone marrow, PMID 21186366
- Ldb1 interacts with Mad1l1 (physical association; Mad1l1 dna). chromatin immunoprecipitation assay, bone marrow, PMID 21186366
- Ldb1 interacts with Pbx1 (transcriptional regulation; Pbx1 dna). chromatin immunoprecipitation assay, bone marrow, PMID 21186366
- Ldb1 interacts with Runx1 (transcriptional regulation; Runx1 dna). chromatin immunoprecipitation assay, bone marrow, PMID 21186366
- Ldb1 interacts with Sfpi1 (physical association; Sfpi1 dna). chromatin immunoprecipitation assay, bone marrow, PMID 21186366
- Ldb1 interacts with Stat3 (physical association). chromatin immunoprecipitation assay, bone marrow, PMID 21186366
- Ldb1 interacts with Stat5a (physical association). chromatin immunoprecipitation assay, bone marrow, PMID 21186366
- Ldb1 interacts with Tal1 (transcriptional regulation; Tal1 dna). chromatin immunoprecipitation assay, bone marrow, PMID 21186366
- Ldb1 interacts with Tcf3 (transcriptional regulation; Tcf3 dna). chromatin immunoprecipitation assay, bone marrow, PMID 21186366
- Meis1 interacts with Ldb1 (transcriptional regulation; Meis1 dna). chromatin immunoprecipitation assay, bone marrow, PMID 21186366
- Mll1 interacts with Ldb1 (physical association; Mll1 dna). chromatin immunoprecipitation assay, bone marrow, PMID 21186366
- Myb interacts with Ldb1 (transcriptional regulation; Myb dna). chromatin immunoprecipitation assay, bone marrow, PMID 21186366
- Pten interacts with Ldb1 (transcriptional regulation; Pten dna). chromatin immunoprecipitation assay, bone marrow, PMID 21186366